Pathway: Nitrogen metabolism
Organism: Clavibacter sepedonicus (Clavibacter michiganensis subsp. sepedonicus)

Class: Nitrogen metabolism

Member: Peroxynitrite isomerase, gene CMS2734, UniProt B0RAV9, EC 5.99.-.-
  peroxynitrite => nitrate [RHEA:63116]
  Cofactors: heme b
  Function: Heme-binding protein able to scavenge peroxynitrite and to protect free L-tyrosine against peroxynitrite-mediated nitration, by acting as a peroxynitrite isomerase that converts peroxynitrite to nitrate. Therefore, this protein likely plays a role in peroxynitrite sensing and in the detoxification of reactive nitrogen and oxygen species (RNS and ROS, respectively). Is able to bind nitric oxide (NO) in vitro, but may act as a sensor of peroxynitrite levels in vivo.
  Evidence for the pathway: by sequence model
